A KEGG ortholog group

Reactions catalysed:
* AMP + H2O <=> Adenosine + Orthophosphate (R00183)
* CMP + H2O <=> Cytidine + Orthophosphate (R00511)
* UMP + H2O <=> Uridine + Orthophosphate (R00963)
* IMP + H2O <=> Inosine + Orthophosphate (R01126)
* GMP + H2O <=> Guanosine + Orthophosphate (R01227)
* dTMP + H2O <=> Thymidine + Orthophosphate (R01569)
* dCMP + H2O <=> Deoxycytidine + Orthophosphate (R01664)
* dGMP + H2O <=> Deoxyguanosine + Orthophosphate (R01968)
* dAMP + H2O <=> Deoxyadenosine + Orthophosphate (R02088)
* dUMP + H2O <=> Deoxyuridine + Orthophosphate (R02102)
* Nicotinamide D-ribonucleotide + H2O <=> Nicotinamide-beta-riboside + Orthophosphate (R02323)
* Xanthosine 5'-phosphate + H2O <=> Xanthosine + Orthophosphate (R02719)
* Nicotinate D-ribonucleotide + H2O <=> Nicotinate D-ribonucleoside + Orthophosphate (R03346)
* 2'-Deoxyinosine 5'-phosphate + H2O <=> Deoxyinosine + Orthophosphate (R12958)

Pathways:
* Purine metabolism (map00230)
* Pyrimidine metabolism (map00240)
* Nicotinate and nicotinamide metabolism (map00760)
* Metabolic pathways (map01100)
* Biosynthesis of secondary metabolites (map01110)
* Nucleotide metabolism (map01232)

Modules:
* Adenine ribonucleotide degradation, AMP => Urate (M00958)
* Guanine ribonucleotide degradation, GMP => Urate (M00959)

Diseases:
* Calcification of joints and arteries (H00824)

Functional classification:
* KEGG Orthology (KO) > Brite Hierarchies > Protein families: signaling and cellular processes > CD molecules
* KEGG Orthology (KO) > Brite Hierarchies > Protein families: signaling and cellular processes > Glycosylphosphatidylinositol (GPI)-anchored proteins
* Enzymes > 3. Hydrolases > 3.1  Acting on ester bonds > 3.1.3  Phosphoric-monoester hydrolases > 3.1.3.5  this ortholog
* CD molecules > Proteins
* Glycosylphosphatidylinositol (GPI)-anchored proteins > Enzymes

Name of this ortholog: 5'-nucleotidase
KEGG ortholog K19970
Symbol: NT5E, CD73
EC: 3.1.3.5

Genes in model organisms:
* Homo sapiens (human): NT5E
* Mus musculus (house mouse): Nt5e
* Drosophila melanogaster (fruit fly): CG30103, NT5E-2, veil
* Rattus norvegicus (rat): Nt5e
* Danio rerio (zebrafish): nt5e

Cross-references:
* GO: 0008253

References:
* Misumi Y et al. Primary structure of human placental 5'-nucleotidase and identification of the glycolipid anchor in the mature form. Eur J Biochem 191:563-9 (1990) PMID:2129526
* Resta R et al. Ecto-enzyme and signaling functions of lymphocyte CD73. Immunol Rev 161:95-109 (1998) PMID:9553767
